MetaCyc pathway: superpathway of pyrimidine ribonucleosides salvage

12 reactions in ModelSEED biochemistry, ordered through shared intermediates.

1. rxn00117 | ATP:UDP phosphotransferase | ATP + UDP <=> ADP + UTP | EC 2.7.4.6; dG'0 -0.0 +/- 0.1 kcal/mol (openTECR)
2. rxn00412 | UTP:L-glutamine amido-ligase (ADP-forming) | H2O + ATP + L-Glutamine + UTP <=> ADP + Phosphate + L-Glutamate + CTP + 2 H+ | EC 6.3.4.2; dG'0 -5.6 +/- 0.7 kcal/mol (eQuilibrator)
3. rxn00409 | ATP:CDP phosphotransferase | ATP + CDP <=> ADP + CTP | EC 2.7.4.6; dG'0 -0.3 +/- 1.5 kcal/mol (dGPredictor)
4. rxn00364 | ATP:CMP phosphotransferase | ATP + CMP <=> ADP + CDP | EC 2.7.4.14, 2.7.4.25; dG'0 -0.0 +/- 0.0 kcal/mol (openTECR)
5. rxn00365 | ATP:cytidine 5'-phosphotransferase | ATP + Cytidine <=> ADP + CMP + H+ | EC 2.7.1.-, 2.7.1.213, 2.7.1.48; dG'0 -2.0 +/- 0.7 kcal/mol (eQuilibrator)
6. rxn01368 | Cytidine aminohydrolase | H2O + H+ + Cytidine => NH3 + Uridine | EC 3.5.4.5; dG'0 -3.8 +/- 0.8 kcal/mol (openTECR)
7. rxn00709 | ATP:uridine 5'-phosphotransferase | ATP + Uridine <=> ADP + H+ + UMP | EC 2.7.1.48
8. rxn00119 | ATP:UMP phosphotransferase | ATP + UMP <=> ADP + UDP | EC 2.7.4.14, 2.7.4.22, 2.7.4.4; dG'0 -0.5 +/- 1.5 kcal/mol (dGPredictor)
9. rxn00711 | UMP:diphosphate phospho-alpha-D-ribosyltransferase | PPi + UMP <=> Uracil + PRPP | EC 2.4.2.9
10. rxn00797 | Uridine ribohydrolase | H2O + Uridine => Uracil + D-Ribose | EC 3.2.2.3, 3.2.2.8; dG'0 -5.1 +/- 0.6 kcal/mol (eQuilibrator)
11. rxn15118 | Uridine ribohydrolase | H2O + Uridine => Uracil + beta-D-Ribofuranose | EC 3.2.2.3; dG'0 -7.5 +/- 0.7 kcal/mol (eQuilibrator)
12. rxn27430 | uridine nucleosidase | H2O + Uridine => Uracil + RIBOSE | EC 3.2.2.3; dG'0 -7.1 +/- 0.6 kcal/mol (eQuilibrator)

Classes: Pyrimidine Nucleotide Salvage; Pyrimidine Nucleotide Biosynthesis; Nucleoside and Nucleotide Biosynthesis

Contains: CMP phosphorylation; pyrimidine nucleobases salvage I; pyrimidine ribonucleosides salvage I; pyrimidine ribonucleosides salvage II; superpathway of pyrimidine nucleobases salvage; UTP and CTP de novo biosynthesis